NAD(+) biosynthesis in Synechocystis sp. (strain ATCC 27184 / PCC 6803 / Kazusa)

Class: Cofactor biosynthesis

Sub-pathway: NAD(+) from nicotinamide D-ribonucleotide
Step 1 of 1: Bifunctional NMN adenylyltransferase/Nudix hydrolase, gene slr0787, UniProt Q55928, EC 2.7.7.1, 3.6.1.-
  beta-nicotinamide D-ribonucleotide + ATP + H(+) = diphosphate + NAD(+) [RHEA:21360]
  Cofactors: Mg(2+), Mn(2+)
  Location: Cytoplasm

Sub-pathway: iminoaspartate from L-aspartate (oxidase route)
Step 1 of 1: L-aspartate oxidase, gene nadB (sll0631), UniProt P74562, EC 1.4.3.16
  L-aspartate + O2 => iminosuccinate + H2O2 [RHEA:25876]
  Cofactors: FAD
  Location: Cytoplasm
  Evidence for the pathway: by similarity

Sub-pathway: quinolinate from iminoaspartate
Step 1 of 1: Quinolinate synthase, gene nadA (sll0622), UniProt P74578, EC 2.5.1.72
  iminosuccinate + dihydroxyacetone phosphate => quinolinate + phosphate + 2 H2O + H(+) [RHEA:25888]
  Cofactors: [4Fe-4S] cluster
  Location: Cytoplasm
  Function: Catalyzes the condensation of iminoaspartate with dihydroxyacetone phosphate to form quinolinate.
  Evidence for the pathway: by sequence model

Sub-pathway: nicotinate D-ribonucleotide from quinolinate
Step 1 of 1: Probable nicotinate-nucleotide pyrophosphorylase [carboxylating], gene nadC (slr0936), UniProt P74301, EC 2.4.2.19
  nicotinate beta-D-ribonucleotide + CO2 + diphosphate = quinolinate + 5-phospho-alpha-D-ribose 1-diphosphate + 2 H(+) [RHEA:12733]

Sub-pathway: deamido-NAD(+) from nicotinate D-ribonucleotide
Step 1 of 1: Probable nicotinate-nucleotide adenylyltransferase, gene nadD (sll1916), UniProt P73246, EC 2.7.7.18
  nicotinate beta-D-ribonucleotide + ATP + H(+) = deamido-NAD(+) + diphosphate [RHEA:22860]

Sub-pathway: NAD(+) from deamido-NAD(+) (L-Gln route)
Step 1 of 1: Glutamine-dependent NAD(+) synthetase, gene nadE (slr1691), UniProt P74292, EC 6.3.5.1
  deamido-NAD(+) + L-glutamine + ATP + H2O = L-glutamate + AMP + diphosphate + NAD(+) + H(+) [RHEA:24384]
  Function: Catalyzes the ATP-dependent amidation of deamido-NAD to form NAD. Uses L-glutamine as a nitrogen source.
  Evidence for the pathway: by sequence model
